Left side:
- (2E,15Z,18Z,21Z,24Z)-triacontapentaenoyl-CoA [(2E,15Z,18Z,21Z,24Z)-triacontapentaenoyl-CoA(4−)]: CHEBI:76431; formula C51H80N7O17P3S, charge -4; SMILES CCCCC/C=C\C/C=C\C/C=C\C/C=C\CCCCCCCCCCC/C=C/C(=O)SCCNC(=O)CCNC(=O)[C@H](O)C(C)(C)COP(=O)([O-])OP(=O)([O-])OC[C@H]1O[C@@H](n2cnc3c(N)ncnc32)[C@H](O)[C@@H]1OP(=O)([O-])[O-]
- NADPH [NADPH(4−)]: CHEBI:57783; formula C21H26N7O17P3, charge -4; SMILES NC(=O)C1=CN([C@@H]2O[C@H](COP(=O)([O-])OP(=O)([O-])OC[C@H]3O[C@@H](n4cnc5c(N)ncnc54)[C@H](OP(=O)([O-])[O-])[C@@H]3O)[C@@H](O)[C@H]2O)C=CC1
- H(+) [hydron]: CHEBI:15378; formula H, charge 1; SMILES [H+]
Right side:
- (15Z,18Z,21Z,24Z)-triacontatetraenoyl-CoA [(15Z,18Z,21Z,24Z)-triacontatetraenoyl-CoA(4−)]: CHEBI:74287; formula C51H82N7O17P3S, charge -4; SMILES CCCCC/C=C\C/C=C\C/C=C\C/C=C\CCCCCCCCCCCCCC(=O)SCCNC(=O)CCNC(=O)[C@H](O)C(C)(C)COP(=O)([O-])OP(=O)([O-])OC[C@H]1O[C@@H](n2cnc3c(N)ncnc32)[C@H](O)[C@@H]1OP(=O)([O-])[O-]
- NADP(+) [NADP(3−)]: CHEBI:58349; formula C21H25N7O17P3, charge -3; SMILES NC(=O)c1ccc[n+]([C@@H]2O[C@H](COP(=O)([O-])OP(=O)([O-])OC[C@H]3O[C@@H](n4cnc5c(N)ncnc54)[C@H](OP(=O)([O-])[O-])[C@@H]3O)[C@@H](O)[C@H]2O)c1
Reaction SMILES (left to right): CCCCC/C=C\C/C=C\C/C=C\C/C=C\CCCCCCCCCCC/C=C/C(=O)SCCNC(=O)CCNC(=O)[C@H](O)C(C)(C)COP(=O)([O-])OP(=O)([O-])OC[C@H]1O[C@@H](N2C=NC3=C2N=CN=C3N)[C@H](O)[C@@H]1OP(=O)([O-])[O-].NC(=O)C1=CN([C@@H]2O[C@H](COP(=O)([O-])OP(=O)([O-])OC[C@H]3O[C@@H](N4C=NC5=C4N=CN=C5N)[C@H](OP(=O)([O-])[O-])[C@@H]3O)[C@@H](O)[C@H]2O)C=CC1.[H+]>>CCCCC/C=C\C/C=C\C/C=C\C/C=C\CCCCCCCCCCCCCC(=O)SCCNC(=O)CCNC(=O)[C@H](O)C(C)(C)COP(=O)([O-])OP(=O)([O-])OC[C@H]1O[C@@H](N2C=NC3=C2N=CN=C3N)[C@H](O)[C@@H]1OP(=O)([O-])[O-].NC(=O)C1=CC=C[N+]([C@@H]2O[C@H](COP(=O)([O-])OP(=O)([O-])OC[C@H]3O[C@@H](N4C=NC5=C4N=CN=C5N)[C@H](OP(=O)([O-])[O-])[C@@H]3O)[C@@H](O)[C@H]2O)=C1
Status: approved, chemically balanced.

Literature: PMID:12482854

These participants make up RHEA:39379: (2E,15Z,18Z,21Z,24Z)-triacontapentaenoyl-CoA + NADPH + H(+) = (15Z,18Z,21Z,24Z)-triacontatetraenoyl-CoA + NADP(+)
Gene Ontology function: GO:0019166 trans-2-enoyl-CoA reductase (NADPH) activity
Specific form of: a very-long-chain 2,3-saturated fatty acyl-CoA + NADP(+) = a very-long-chain (2E)-enoyl-CoA + NADPH + H(+) (RHEA:14473)
